Organism: Homo sapiens
Modification: phosphorylation

Substrates and sites (the sources may list a subunit or partner of the modifying enzyme):
1. CFL1: Ser3 [HPRD, KEA, NCI-PID, PhosphoSite, REACH, Reactome, SIGNOR, Sparser, phosphoELM; PMID 11340065, 11418599, 11925442, 18491316, 18578522, 18669648, 18702456, 19413330, 19651622, 20058876, 20068231, 9655398, 11784854, 18079118, 25784483, 25814227, 27153537, 29605806, 31652302]
2. CFL2: Ser3 [HPRD, KEA, PhosphoSite, SIGNOR, phosphoELM; PMID 12684437, 19413330, 19651622, 20068231, 8824278, 9655398, 17081983]
3. DSTN: Ser3 [HPRD, PhosphoSite]
4. [this protein]: Ser298 [HPRD, KEA, PhosphoSite, phosphoELM; PMID 17192257, 18691976, 19413330]; Ser310 [HPRD, KEA, PhosphoSite, phosphoELM; PMID 17192257, 18669648, 18691976, 18707149, 19413330, 19664994]

Enzyme: LIMK1
Protein name: LIM domain kinase 1